glycine + ATP + H(+) = glycyl-5'-AMP + diphosphate
Rhea reaction RHEA:33407

Left side:
- glycine [glycine zwitterion]: CHEBI:57305; formula C2H5NO2, charge 0; SMILES [NH3+]CC(=O)[O-]
- ATP [ATP(4−)]: CHEBI:30616; formula C10H12N5O13P3, charge -4; SMILES Nc1ncnc2c1ncn2[C@@H]1O[C@H](COP(=O)([O-])OP(=O)([O-])OP(=O)([O-])[O-])[C@@H](O)[C@H]1O
- H(+) [hydron]: CHEBI:15378; formula H, charge 1; SMILES [H+]
Right side:
- glycyl-5'-AMP [glycyl-AMP zwitterion]: CHEBI:42626; formula C12H17N6O8P, charge 0; SMILES Nc1ncnc2c1ncn2[C@@H]1O[C@H](COP(=O)([O-])OC(=O)C[NH3+])[C@@H](O)[C@H]1O
- diphosphate [diphosphate(3−)]: CHEBI:33019; formula HO7P2, charge -3; SMILES O=P([O-])([O-])OP(=O)([O-])O
Reaction SMILES (left to right): [NH3+]CC(=O)[O-].NC1=NC=NC2=C1N=CN2[C@@H]1O[C@H](COP(=O)([O-])OP(=O)([O-])OP(=O)([O-])[O-])[C@@H](O)[C@H]1O.[H+]>>NC1=NC=NC2=C1N=CN2[C@@H]1O[C@H](COP(=O)([O-])OC(=O)C[NH3+])[C@@H](O)[C@H]1O.O=P([O-])([O-])OP(=O)([O-])O
Status: approved, chemically balanced.
Cross-references: MetaCyc RXN-9376; KEGG R12721
Comment: RHEA:33407 part of RHEA:61696

Literature: PMID:11112781, PMID:17981978
